Reaction: GDP-D-mannose + G10737 <=> GDP + G10842
KEGG reaction R09301

## Equation
GDP-D-mannose + G10737 <=> GDP + G10842

## Pathways
* Other types of O-glycan biosynthesis (map00514)

## Enzymes
* (EC 2.4.1.-)

## Orthologs
* alpha 1,2-mannosyltransferase (KTR1_3, K10967): budding yeast KTR3, KRE2, KTR1
